Caption: Oxidative pathway of ethanol metabolism. Alcohol dehydrogenase (ADH), cytochrome P450E1 (CYP2E1), and catalase (Cata) are responsible for breaking down ethanol to acetaldehyde. Aldehyde dehydrogenase (ALDH) further converts acetaldehyde to acetate. Acetate from bloodstream enters the brain and is metabolized therein.
Paper: In vivo detection of intermediary metabolic products of [1-13C]ethanol in the brain using 13C magnetic resonance spectroscopy. Yun Xiang, et al. NMR Biomed. ;24(9):1054-1062. PMC3400341, F1
Pathway figure: Oxidative pathway of ethanol metabolism
